Cis-delta-3-decenoyl-ACPs (cpd26729) in ModelSEED biochemistry

formula C21H38N2O8PRS, charge -2; SMILES *[NH2+][C@@H](COP(=O)([O-])OCC(C)(C)[C@@H](O)C(=O)NCCC(=O)NCCSC(=O)C/C=C\CCCCCC)C(*)=O

Synonyms: O-(S-(3Z)-decenoylpantetheine-4'-phosphoryl)-L-serine residue; O-(S-(3cis)-decenoylpantetheine-4'-phosphoryl)-L-serine(1-) residue; O-[S-(3Z)-decenoylpantetheine-4'-phosphoryl]-L-serine(1-) residue; a (3Z)-dec-3-enoyl-[acp]; a (3Z)-dec-3-enoyl-[acyl-carrier protein]; a cis-delta3-decenoyl-[acp]

MetaCyc Cis-delta-3-decenoyl-ACPs; ChEBI 78798; BiGG cdec3eACP

Formed in:
- Trans-D2-decenoyl-ACPs <=> Cis-delta-3-decenoyl-ACPs (rxn18982, EC 5.3.3.14)
Consumed in:
- H+ + Malonyl-acyl-carrierprotein- + Cis-delta-3-decenoyl-ACPs <=> CO2 + ACP + a 3-oxo-cis-delta5-dodecenoyl-[acp] (rxn26005)